Production of type I IFN inhibited by the PRV pUL42
Pseudorabies virus DNA polymerase processivity factor pUL42 inhibits type I IFN production by negatively regulating cGAS-STING signaling pathway. Guangqiang Ye, et al. J Virol. 2025 Oct;99(10). PMC12548418, F10

Schematic model of the production of type I IFN inhibited by the PRV pUL42. (A) Schematic model of the production of type I IFN inhibited by the PRV pUL42. Upon PRV infection, PRV genomic DNA activates the cGAS-STING signaling pathway and induces type I IFN production. However, PRV pUL42 interacts with cGAS and antagonizes cGAS recognition of dsDNA and its dimerization and oligomerization activation, thereby inhibiting the production of type I IFN. Created in BioRender. Weng, C. (2025) https://BioRender.com/rwztwd9

Possible Homo sapiens genes, matched automatically to the figure's text: CGAS, IRF3, TBK1, IFNAR1, IFNAR2, TYK2, JAK1, STAT2
